Ortholog: uncharacterized protein
KEGG ortholog K07117

Functional classification:
- KEGG Orthology (KO) > Not Included in Pathway or Brite > Poorly characterized > Function unknown

Genes in model organisms:
- Caenorhabditis elegans (nematode): mes-4
- Saccharomyces cerevisiae (budding yeast): SET4, SET3, SET6
- Schizosaccharomyces pombe (fission yeast): set7, set3

Cross-references:
- COG: COG2940
